One subsystem of Koduru2022 - Lactobacillus casei BL23 (BioModels MODEL2210190002), a genome-scale metabolic model of Lacticaseibacillus casei BL23: 9 reactions and 14 genes.

- ATP + 5-Phospho-alpha-D-ribose 1-diphosphate -> Diphosphate + 1-(5-Phosphoribosyl)-ATP in the cytoplasm. ATP phosphoribosyltransferase (EC 2.4.2.17), encoded by COBRAProtein111.
- H2O + 1-(5-Phosphoribosyl)-ATP -> H+ + Diphosphate + 1-(5-Phosphoribosyl)-AMP in the cytoplasm. phosphoribosyl-ATP pyrophosphatase (EC 3.6.1.31), encoded by COBRAProtein451.
- H2O + H+ + 1-(5-Phosphoribosyl)-AMP -> 1-(5-Phosphoribosyl)-5-[(5-phosphoribosylamino)methylideneamino]imidazole-4-carboxamide in the cytoplasm. phosphoribosyl-AMP cyclohydrolase (EC 3.5.4.19), encoded by COBRAProtein449.
- 1-(5-Phosphoribosyl)-5-[(5-phosphoribosylamino)methylideneamino]imidazole-4-carboxamide <-> 5-[(5-phospho-1-deoxyribulos-1-ylamino)methylideneamino]-1-(5-phosphoribosyl)imidazole-4-carboxamide in the cytoplasm. 1-(5-phosphoribosyl)-5-[(5-phosphoribosylamino)methylideneamino)imidazole-4-carboxamide isomerase (EC 5.3.1.16), encoded by COBRAProtein455.
- L-Glutamine + 5-[(5-phospho-1-deoxyribulos-1-ylamino)methylideneamino]-1-(5-phosphoribosyl)imidazole-4-carboxamide -> 5-Amino-1-(5-Phospho-D-ribosyl)imidazole-4-carboxamide + D-erythro-1-(Imidazol-4-yl)glycerol 3-phosphate + L-Glutamate + 2 H+ in the cytoplasm. Imidazole-glycerol-3-phosphate synthase (EC 4.1.3.-, 2.4.2.-), encoded by COBRAProtein327 and COBRAProtein328.
- L-Glutamate + 3-(Imidazol-4-yl)-2-oxopropyl phosphate -> 2-Oxoglutarate + H+ + L-Histidinol phosphate in the cytoplasm. histidinol-phosphate transaminase (EC 2.6.1.9), encoded by COBRAProtein325 or COBRAProtein326.
- H2O + L-Histidinol phosphate -> L-Histidinol + Phosphate in the cytoplasm. histidinol-phosphatase (EC 3.1.3.15), encoded by COBRAProtein316 or COBRAProtein317 or COBRAProtein314 or COBRAProtein315.
- H2O + L-Histidinol + 2 NAD+ -> 3 H+ + L-Histidine + 2 NADH in the cytoplasm. histidinol dehydrogenase (EC 1.1.1.23), encoded by COBRAProtein653.
- N-Formimidoyl-L-glutamate + H2O -> Formamide + L-Glutamate in the cytoplasm. N Formimino L glutamate formiminohydrolase (EC 3.5.3.8), encoded by COBRAProtein80.

Genes: COBRAProtein111, COBRAProtein316, COBRAProtein317, COBRAProtein314, COBRAProtein315, COBRAProtein325, COBRAProtein326, COBRAProtein327, COBRAProtein328, COBRAProtein449, COBRAProtein451, COBRAProtein455, COBRAProtein80, COBRAProtein653

Subsystem: Histidine metabolism